# Velpatasvir Action Pathway (SMP0125945, PW127517)

Organism: Homo sapiens
Category: Drug Action

## Proteins
Solute carrier organic anion transporter family member 1B1 (SLCO1B1, Q9Y6L6)

## Compounds and other labels in the diagram
Liver; Magnesium; Protein; Ribosome; Zinc (II) ion

## Summary
Velpatasvir is a NS5A inhibitor used to treat chronic hepatitis C infections in patients without cirrhosis or with compensated cirrhosis, used as part of combination therapy to treat chronic Hepatitis C. Notably, velpatasvir has a significantly higher barrier to resistance than the first generation NS5A inhibitors, such as Ledipasvir and Daclatasvir, making it a highly potent and reliable alternative for treatment of chronic Hepatitis C. Hepatitis C virus lipoviroparticles enter target hepatocytes via receptor-mediated endocytosis. The lipoviroparticles attach to LDL-R and SR-B1, and then the virus binds to CD81 and subsequently claudin-1 and occludin, which mediate the late steps of viral entry. The virus is internalized by clathrin-dependent endocytosis. RNA is released from the mature Hepatitis C virion and translated at the rough endoplasmic reticulum into a single Genome polyprotein. The genome polyprotein is cleaved by host and viral proteases into 10 viral proteins. The nucleocapsid protein core and the two envelope proteins E1 and E2 form the N terminus of the polyprotein and are the structural components of HCV virions. The precursor also gives rise to the viroporin p7 and six non-structural (NS) proteins Velpatasvir is an inhibitor of the Hepatitis C Virus (HCV) Nonstructural protein 5A, which is required for viral RNA replication and assembly of HCV virions. The exact mechanism of this protein is unknown. Velpatasvir's mechanism of action is likely similar to other selective NS5A inhibitors which bind domain I of NS5A consisting of amino acids 33-202. NS5A inhibitors compete with RNA for binding at this site. It is also thought that NS5A inhibitors bind the target during its action in replication when the binding site is exposed. Viral RNA replication complexes localize to lipid raft-containing, detergent-resistant membranes created by the viral protein NS4B. For full viral replication and maturation, replication complexes need to be in close proximity to lipid droplets, which requires the protein nonstructural protein 5A. Without the lipid droplet due to inhibition of nonstructural protein 5A, full viral RNA replication is unable to occur. Envelope glycoproteins are acquired through budding into the endoplasmic reticulum lumen. The immature, non-infective virions are released via the cellular golgi apparatus.

## References
PMID 21497514, PMID 24755925, PMID 21507963, PMID 28193657, PMID 26183611, PMID 25585348, PMID 29126136, PMID 10358072, PMID 10601278, PMID 10644574